Organism: Homo sapiens

Receptors in cell-cell communication lists:
- CHRM1 (Muscarinic acetylcholine receptor M1): listed by OmniPath ligrecextra; PMID 25176177, 33674322
- CHRM2 (Muscarinic acetylcholine receptor M2): listed by OmniPath ligrecextra; PMID 25176177, 33674322
- CHRM3 (Muscarinic acetylcholine receptor M3): listed by OmniPath ligrecextra; PMID 25176177, 33674322
- CHRM4 (Muscarinic acetylcholine receptor M4): listed by OmniPath ligrecextra; PMID 25176177, 33674322
- CHRM5 (Muscarinic acetylcholine receptor M5): listed by OmniPath ligrecextra; PMID 25176177, 33674322
- CHRNA1+CHRNB1+CHRND+CHRNE: listed by OmniPath ligrecextra; PMID 25176177, 33674322
- CHRNA1+CHRNB1+CHRND+CHRNG: listed by OmniPath ligrecextra; PMID 25176177, 33674322
- CHRNA3+CHRNB4: listed by OmniPath ligrecextra; PMID 25176177, 33674322
- CHRNA4+CHRNB2: listed by OmniPath ligrecextra; PMID 25176177, 33674322
- CHRNA7 (Neuronal acetylcholine receptor subunit alpha-7): listed by OmniPath ligrecextra

Ligand: CHAT+SLC10A4